Organism: Homo sapiens

Complexes listed under this subunit:
[this subunit] x3 [PDB; PDB:7a17, PDB:7a0v]

Subunit: SYNJ1